Caption: Bypassing DSB induction with base editor technology is ideal for FA gene therapy. (A) CRISPR-Cas9 produces DSBs that are difficult for FA-mutated cells to resolve during gene therapy; a designed sgRNA complex with Cas9 nuclease which localizes and binds to the complementary target site. Cas9 creates a DSB in the DNA that the cell resolves through the error prone NHEJ pathway or the HDR pathway, although to reduced levels in FA-mutated cells. (B) CBE; nCas9, which instead only nicks the opposite target stand, induces a DNA repair pathway response. The target C in the editing window is deaminated by a fused APOBEC1 protein to a U, and a fused uracil glycosylase inhibitor (UGI) protein prevents the cell from resolving this mismatch through the BER pathway. During DNA replication or repair, the U matches with an A resulting in a C/G to T/A substitution. (C) ABE; nCas9, which also only nicks the opposite target stand, induces a DNA repair pathway response. The target A in the editing window is deaminated by a fused TadA protein to an inosine, I. During DNA replication or repair, the I is read as a G resulting in an A/T to G/C substitution.
Paper: Correction of Fanconi Anemia Mutations Using Digital Genome Engineering. Christopher J. Sipe, et al. Int J Mol Sci. 2022 Aug;23(15):8416. PMC9369391, F1
Pathway figure: Correction of Fanconi Anemia Mutations Using Digital Genome Engineering
